MNXR192322: glutaconate CoA-transferase

Reaction: acetyl-CoA + 2-butenoic acid + 3 H(+) = but-2-enoyl-CoA + acetate
Mass and charge balanced.
EC numbers: 2.8.3.12 (glutaconate CoA-transferase)

The same reaction in each source database:
- SABIO-RK 13019: Acetyl-CoA + 2-Butenoate = Acetate + Crotonoyl-CoA
